A biochemical reaction

Equation
trans,trans-Farnesyl diphosphate + H2O <=> (3R,6E)-Nerolidol + Diphosphate

Compounds
* H2O (C00001, H2O)
* Diphosphate (C00013, H4P2O7)
* trans,trans-Farnesyl diphosphate (C00448, C15H28O7P2)
* (3R,6E)-Nerolidol (C19746, C15H26O)

Substrate-product pairs
* trans,trans-Farnesyl diphosphate / (3R,6E)-Nerolidol (RC01821)

Pathways
* Sesquiterpenoid and triterpenoid biosynthesis (map00909)

Name of this reaction: (2E,6E)-farnesyl-diphosphate diphosphate-lyase [(3R,6E)-nerolidol-forming]
KEGG reaction R09618

Enzymes
* (3R,6E)-nerolidol synthase (EC 4.2.3.49)

Orthologs
* acyclic sesquiterpene synthase (K15793)

Cross-references
* RHEA: 27537
